# hsa-miR-331
Organism: Homo sapiens
Identifier: MIMAT0000760

Regulation collected from pathway and interaction resources:
- HMGA1 (High mobility group protein HMG-I/HMG-Y) induces transcription of hsa-miR-331 [TransmiR; PMID 19169275]